Sulfofructosephosphate aldolase (yihT, b3881, UniProt P32141)

Organism: Escherichia coli K-12 MG1655
EC: 4.1.2.57
General function: organic cyclic compound catabolic process
Specific function: Cleaves 6-deoxy-6-sulfo-D-fructose 1-phosphate (SFP) to form dihydroxyacetone phosphate (DHAP) and 3-sulfolactaldehyde (SLA).

Metabolites:
2-Hydroxy-3-oxopropane-1-sulfonate; 6-Deoxy-6-sulfo-D-fructose 1-phosphate; Dihydroxyacetone phosphate

Gene Ontology:
Function: 6-deoxy-6-sulfofructose-1-phosphate aldolase activity; 6-sulfoquinovose(1-) catabolic process; organic cyclic compound catabolic process